Organism: Chlorobium phaeovibrioides (strain DSM 265 / 1930) (Prosthecochloris vibrioformis (strain DSM 265))

Member: Fructose-1,6-bisphosphatase class 1, gene fbp (Cvib_0509), UniProt A4SDH2, EC 3.1.3.11
  beta-D-fructose 1,6-bisphosphate + H2O = beta-D-fructose 6-phosphate + phosphate [RHEA:11064]
  Cofactors: Mg(2+)
  Location: Cytoplasm
  Evidence for the pathway: by sequence model

Pathway: Calvin cycle (carbohydrate biosynthesis) in Chlorobium phaeovibrioides (strain DSM 265 / 1930) (Prosthecochloris vibrioformis (strain DSM 265)).
